Integration of transcriptomic and genomic data suggests candidate mechanisms for APOE4-mediated pathogenic action in Alzheimer’s disease
Integration of transcriptomic and genomic data suggests candidate mechanisms for APOE4-mediated pathogenic action in Alzheimer’s disease. Laura Caberlotto, et al. Sci Rep. 2016;6:32583. PMC5009326, F3

The Notch pathway is enriched with the network proteins, labeled in orange (panel A). In panel B, the sub-network of the genes belonging to the Notch pathway and their interaction with the epistasis genes are shown.

Possible Homo sapiens genes, matched automatically to the figure's text: SNW1, HES1, EP300, PTCRA, NCSTN, PSEN1, NCOR2, ADAM17, NRXN3, SHC1, APOE, APP, NUMB, RAP1A, OTX2, HEY2, RAB11A, GDI2, KAT2B, HDAC1, CREBBP, MAML3, KAT2A
Possible Mus musculus genes, matched automatically to the figure's text: Snw1, Hes1, Ep300, Ptcra, Ncstn, Psen1, Ncor2, cir, Adam17, ras, Nrxn3, Shc1, Apoe, App, Numb, Rap1a, Otx2, Hey2, Notch3, Rab11a, Gdi2, Kat2b, Hdac1, Crebbp, Notch4, Notch1, Maml3, Kat2a
